bilirubin:NADP+ oxidoreductase
KEGG reaction R02393

## Equation
Bilirubin + NADP+ <=> Biliverdin + NADPH + H+

## Compounds
* NADPH (C00005, C21H30N7O17P3)
* NADP+ (C00006, C21H29N7O17P3)
* H+ (C00080, H)
* Bilirubin (C00486, C33H36N4O6)
* Biliverdin (C00500, C33H34N4O6)

## Substrate-product pairs
* NADPH / NADP+ (RC00001)
* Bilirubin / Biliverdin (RC01983)

## Pathways
* Porphyrin metabolism (map00860)
* Metabolic pathways (map01100)
* Biosynthesis of secondary metabolites (map01110)

## Enzymes
* biliverdin reductase (EC 1.3.1.24)

## Orthologs
* biliverdin reductase (BLVRA, bvdR, K00214): human BLVRA
* biliverdin reductase / flavin reductase (BLVRB, K05901): human BLVRB

## Comment
* NAD+ (see R02391)

## Cross-references
* RHEA: 15796
